Automatic matches of the figure's words to Homo sapiens gene names (unchecked): CXCL13, VEGFA, STAT1, STAT2, STAT3, MTOR

Caption: Pathophysiology and potential therapeutic targets in TAFRO syndrome (other than IL-6 pathway)
Paper: Pathophysiology, Treatment, and Prognosis of Thrombocytopenia, Anasarca, Fever, Reticulin Fibrosis/Renal Failure, and Organomegaly (TAFRO) Syndrome: A Review. Takuya Kakutani, et al. Curr Issues Mol Biol. 2024 Oct;46(10). PMC11506032, F5
Pathway figure: Pathophysiology, Treatment, and Prognosis of Thrombocytopenia, Anasarca, Fever, Reticulin Fibrosis/Renal Failure, and Organomegaly (TAFRO) Syndrome: A Review
